Todralazine
Mus musculus, Comparative Toxicogenomics Database, MeSH D014032

Effects on cell and tissue processes:
- Todralazine results in decreased histone acetylation, in Liver, Hepatocytes (PMID 17156885)
- Todralazine results in decreased liver regeneration, in Liver (PMID 17156885)
